Target: PLIN5
Organism: Homo sapiens
Identifier: Q00G26
Protein name: Perilipin-5

Regulation collected from pathway and interaction resources:
PPARA (Peroxisome proliferator-activated receptor alpha) induces transcription of PLIN5 [ExTRI, GEREDB, NTNU.Curated; PMID 17234449, 23606724]
CEBPA (CCAAT/enhancer-binding protein alpha) induces transcription of PLIN5 [ExTRI, NTNU.Curated, PAZAR, DoRothEA confidence D; PMID 22902957]
PPARD (Peroxisome proliferator-activated receptor delta) induces transcription of PLIN5 [ExTRI, NTNU.Curated; PMID 23606724]
Transcription factors without a cited paper, each regulates transcription of PLIN5: RXRA [HOCOMOCO, JASPAR, KEGG, DoRothEA confidence C]; RXRB, RXRG [JASPAR, KEGG, DoRothEA confidence C]

Intercellular roles and location: extracellular, intracellular